Causal activity model. Organism: Homo sapiens.

1. receptor ligand activity, enabled by C3 [PMID 21527715]
   input: CR2 [PMID 21527715]
   occurs in: extracellular region [PMID 25645918]
   part of: B cell activation [PMID 30107486]
   directly positively regulates (+) step 2 (CR2 complement receptor activity) [PMID 21527715]

2. complement receptor activity, enabled by CR2 [PMID 2827171]
   input: FCRL5 [PMID 2827171]
   occurs in: plasma membrane [PMID 1702139]
   part of: B cell activation [PMID 30107486]
   directly positively regulates (+) step 3 (FCRL5 coreceptor activity) [PMID 2827171]

3. coreceptor activity, enabled by FCRL5 [PMID 30107486]
   input: BTK [PMID 30107486]; PLCG2 [PMID 30107486]
   occurs in: plasma membrane [PMID 16849395]
   part of: B cell activation [PMID 30107486]
   directly positively regulates (+) step 5 (BTK protein tyrosine kinase activity) [PMID 30107486]; step 4 (PLCG2 phosphatidylinositol-4,5-bisphosphate phospholipase C activity) [PMID 30107486]

4. phosphatidylinositol-4,5-bisphosphate phospholipase C activity, enabled by PLCG2 [PMID 11606584]
   occurs in: plasma membrane [PMID 11606584]
   part of: B cell activation [PMID 30107486]

5. protein tyrosine kinase activity, enabled by BTK [PMID 34554188]
   occurs in: plasma membrane [PMID 17823121]
   part of: B cell activation [PMID 19290921]

Gene products: BTK, C3, CR2, FCRL5, PLCG2

Model: CD21/FCRL5 receptor role in B-cell activation (Human)